Pathway figure: Mitochondrial generation of ROS
Paper: Mitochondrial Dysfunction Pathway Networks and Mitochondrial Dynamics in the Pathogenesis of Pituitary Adenomas. Na Li, et al. Front Endocrinol (Lausanne). 2019;10:690. PMC6794370, F3

Caption: Mitochondrial generation of ROS. Complexes I, II, and III (complexes located on electron transport chain) play a pivotal role in the generation of ROS during the process of oxidative phosphorylation. The increased ROS regulated cancer progression, angiogenesis, metastasis, and survival.
